Reaction: methylmercury (MNXM19345) + glutathione (MNXM490899) = H(+) (MNXM1) + methylmercury-S-glutatione (MNXM818991)
Mass and charge balanced.
Compounds:
- methylmercury (MNXM19345; chebi:49747), CH3Hg, charge 1, SMILES [H]C([H])([H])[Hg+]
- glutathione (MNXM490899; chebi:57925), C10H16N3O6S, charge -1, SMILES [NH3+][C@@H](CCC(=O)N[C@@H](CS)C(=O)NCC(=O)[O-])C(=O)[O-]
- H(+) (MNXM1; mnx:PROTON), H, charge 1, SMILES [H+]
- methylmercury-S-glutatione (MNXM818991; metacycM:CPD-21194), C11H18HgN3O6S, charge -1, SMILES C[Hg]SC[C@H](NC(=O)CC[C@H]([NH3+])C(=O)[O-])C(=O)NCC(=O)[O-]

The same reaction in each source database:
- MetaCyc: glutathione + methylmercury => methylmercury-S-glutatione + H+
- ModelSEED: GSH + Methylmercury = H+ + methylmercury-S-glutatione

Names: glutathione transferase
EC numbers: 2.5.1.18 (glutathione transferase)
Source identifiers: MetaCyc RXN-19601, ModelSEED rxn43988
MetaNetX MNXR185472
